Pathway: formaldehyde degradation
Organism: Methylophilus methylotrophus (Bacterium W3A1)

Class: One-carbon metabolism

Sub-pathway: formate from formaldehyde (H(4)MPT route)
Step 3 of 5: Methenyltetrahydromethanopterin cyclohydrolase, gene mch, UniProt Q9RPW5, EC 3.5.4.27
  5,10-methenyl-5,6,7,8-tetrahydromethanopterin + H2O = N(5)-formyl-5,6,7,8-tetrahydromethanopterin + H(+) [RHEA:19053]
  Location: Cytoplasm
  Function: Catalyzes the hydrolysis of methenyl-H(4)MPT(+) to 5-formyl-H(4)MPT.
